Calcium signaling and canonical pathways were constructed using Ingenuity Pathway Analyses System
Possible Biomarkers for the Early Detection of HIV-associated Heart Diseases: A Proteomics and Bioinformatics Prediction. Suraiya Rasheed, et al. Comput Struct Biotechnol J. 2015;13:145-152. PMC4348431, Fig. 3

Calcium signaling and canonical pathways were constructed using Ingenuity Pathway Analyses System. Protein–protein interaction pathways showing a well-coordinated network of interactions between proteins that were dysregulated post-HIV-infection (RYRs) or expressed exclusively in HIV-infected cells. All 12 proteins identified to be expressed or overexpressed in HIV-infected cell were found within the calcium signaling protein–protein interaction networks. All proteins are highlighted in different colors and the symbols represent the different families described in the following diagram. (For interpretation of the references to color in this figure legend, the reader is referred to the web version of this article.)
